cisplatin-DNA adduct
Caenorhabditis elegans, Comparative Toxicogenomics Database, MeSH C057270

Effects on cell and tissue processes:
- [Cisplatin results in increased DNA modification] which results in increased chemical synthesis of cisplatin-DNA adduct, in Tissues (PMID 29752286)
